Pathway figure: MAPK signalling pathway (KEGG:04,010, 31 counts; https://www
Paper: Comparative transcriptome analysis of bull X- and Y-spermatozoa. Sofi Imran Ul  Umar, et al. Sci Rep. 2025;15(NA). PMC12033294, F7
Candidate Homo sapiens genes, from OCR of the figure and alias matching: MPL, GRB2, SRF, NF1, MIP, MAX, FLNA, TNF, FAS, DAXX, MEF2C, CD14, TAB2, ECSIT, EGF, NLK

Caption: MAPK signalling pathway (KEGG:04,010, 31 counts; https://www.kegg.jp/pathway/map04010) with transcripts unique to X-sperm (ARAF, ARRB1, CACNG1, CACNG2, CRK, ELK1, FGF10, FGF13, FGF14, FGF2, FGFR1, FGFR3, IKBKG, IL1RAP, IRAK1, KIT, KRAS, MAP3K7, MAPK7, MAPK8IP3, MAPKAPK2, MECOM, MEF2C, PAK1, PDGFRA, PGF, PRKCB, RASA1, RPS6KA2, RPS6KA3, and VEGFC)57
